Pathway: pentose phosphate pathway
Organism: Drosophila melanogaster (Fruit fly)

Class: Carbohydrate degradation

Sub-pathway: D-glyceraldehyde 3-phosphate and beta-D-fructose 6-phosphate from D-ribose 5-phosphate and D-xylulose 5-phosphate (non-oxidative stage)
Step 2 of 3: Probable transaldolase, gene Taldo, UniProt Q9W1G0, EC 2.2.1.2
  D-sedoheptulose 7-phosphate + D-glyceraldehyde 3-phosphate = D-erythrose 4-phosphate + beta-D-fructose 6-phosphate [RHEA:17053]
  Location: Cytoplasm

Sub-pathway: D-ribulose 5-phosphate from D-glucose 6-phosphate (oxidative stage)
Step 1 of 3: Glucose-6-phosphate 1-dehydrogenase, gene G6pd, UniProt P12646, EC 1.1.1.49
  D-glucose 6-phosphate + NADP(+) => 6-phospho-D-glucono-1,5-lactone + NADPH + H(+) [RHEA:15841]
  Location: Cytoplasm, cytosol
  Function: Cytosolic glucose-6-phosphate dehydrogenase that catalyzes the first and rate-limiting step of the oxidative branch within the pentose phosphate pathway/shunt, an alternative route to glycolysis for the dissimilation of carbohydrates and a major source of reducing power and metabolic intermediates for fatty acid and nucleic acid biosynthetic processes.
  Evidence for the pathway: by similarity
Step 2 of 3: Probable 6-phosphogluconolactonase, gene Pgls, UniProt Q9VZ64, EC 3.1.1.31
  6-phospho-D-glucono-1,5-lactone + H2O = 6-phospho-D-gluconate + H(+) [RHEA:12556]
  Function: Hydrolysis of 6-phosphogluconolactone to 6-phosphogluconate.
Step 3 of 3: 6-phosphogluconate dehydrogenase, decarboxylating, gene Pgd, UniProt P41572, EC 1.1.1.44
  6-phospho-D-gluconate + NADP(+) = D-ribulose 5-phosphate + CO2 + NADPH [RHEA:10116]
  Function: Catalyzes the oxidative decarboxylation of 6-phosphogluconate to ribulose 5-phosphate and CO(2), with concomitant reduction of NADP to NADPH.
